Protein: SERPINA1 (serpin family A member 1)
Species: Homo sapiens
Database: PhosphoSitePlus regulatory sites
Protein type: Inhibitor; Secreted; Secreted, signal peptide
UniProt: P01009

Modified sites with a known effect (1):
- T416 phosphorylation: MGKVVNPtQK_____ | process: cell growth, altered | note: Phosphorylated C26 peptide did not induce cell increased proliferation and mitogenic action was increased 2 fold compared to unphosphorylated C26. | PMID 15498560
